Notch signaling pathway
Notch Transduction in Non-Small Cell Lung Cancer. Amnah Sharif, et al. Int J Mol Sci. 2020 Aug;21(16):5691. PMC7461113, F1

The Notch signaling pathway. Newly synthesized Notch receptors undergo post-translational maturation in the endoplasmic reticulum (ER) and Golgi apparatus. In the ER, Notch receptors are modified by several resident glycosyltransferases that add various O-linked and N-linked glycans in the EGF-repeat region of the Notch extracellular domain. Mature Notch receptors are produced in the Golgi apparatus after their first proteolytical cleavage at the S1 site, which is catalyzed by Furin-like convertases, and results in the production of heterodimeric Notch proteins. These heterodimers are thus composed of a ligand-binding Notch extracellular domain (NECD) and a single-pass Notch transmembrane and intracellular domain (NTMICD) that are tethered together through non-covalent and calcium-dependent interactions. The canonical Notch signaling cascade is initiated when Delta/Serrate/Lag-2 (DSL) family ligands present in signal-sending cells bind to the NECD of cognate Notch receptors present in apposed signal-receiving cells. Upon binding, ligand-receptor complexes initiate a transendocytosis process in the signal-sending cell, inducing a biomechanical traction that promotes a conformation change in the receptor, leading to the exposure of the S2 site, on which a proteolytical cleavage is catalyzed by the action of ADAM metalloproteases (ADAM 10/17). This ligand-dependent cleavage causes the release of a S1-S2 peptide from the NTMICD and the dissociation of the heterodimeric complex, resulting in the generation of a transient intermediate monomer in the signal-receiving cell called Notch extracellular truncation (NEXT). The S2 cleavage acts as a rate-limiting step during the initiation of the signaling cascade, and it is immediately followed by γ-secretase-mediated cleavages at the S3 and/or S4 sites. The S3/S4 intramembranous cleavage results in the release of a Notch β fragment (Nβ-peptide, sequence between S2 and S3/S4 cleavage sites) to the extracellular (or endosomal) space, and the Notch intracellular domain (NICD) into the cytoplasm of the signal-receiving cell. The released NICD then initiates a translocation journey to the nucleus, where it participates, along with the DNA-binding protein CSL (CBF1/RBPjκ/Su(H)/Lag-1), Mastermind (MAM)-like proteins and other co-activators, in the formation of transcriptional complexes that initiate the expression of Notch downstream effectors of the Hes and Hey transcription repressor families. In its most generic form, non-canonical Notch signaling (dotted arrows) is independent of CSL and, instead, mediated through interaction with other signaling axes including PI3K, mTOR, Wnt and Akt; and could be triggered through either ligand-dependent or ligand-independent mechanisms, and could also occur in γ-secretase-dependent as well as in γ-secretase-independent modes. Notably, ligand-independent activation of Notch receptors, which mainly occurs in endosomal trafficking routes and multivesicular bodies (MVB), results in the production of NICD, which in-turn could prompt either CSL-dependent as well as CSL-independent signaling responses.

Text mining of the figure suggests these Homo sapiens genes: FURIN, CTNNB1, MTOR
